EC 1.3.1.10: enoyl-[acyl-carrier-protein] reductase (NADPH, Si-specific)

Reaction catalysed:
- a 2,3-saturated acyl-[ACP] + NADP(+) = a (2E)-enoyl-[ACP] + NADPH + H(+)
Other names: acyl-ACP dehydrogenase; enoyl-ACP reductase; enoyl acyl-carrier-protein reductase; NADPH 2-enoyl Co A reductase
Comments:
- One of the activities of EC 2.3.1.86, an enzyme found in yeasts (Ascomycota and the Basidiomycota).
- Catalyzes the reduction of enoyl-acyl-[acyl-carrier protein] derivatives of carbon chain length from 4 to 16.
- The yeast enzyme is Si-specific with respect to NADP(+). cf. EC 1.3.1.39 and EC 1.3.1.104 which describes enzymes whose stereo-specificity toward NADPH is not known.
- See also EC 1.3.1.9.
Class: Oxidoreductases (EC 1.-.-.-) > Acting on the CH-CH group of donors (EC 1.3.-.-) > With NAD(+) or NADP(+) as acceptor (EC 1.3.1.-)
Rhea reactions: a 2,3-saturated acyl-[ACP] + NADP(+) = a (2E)-enoyl-[ACP] + NADPH + H(+) (RHEA:22564)
